Reaction: abieta-7,13-dien-18-al + O2 + NADPH = NADP(+) + abieta-7,13-dien-18-oate + H2O
Mass and charge balanced.

The same reaction in each source database:
- ModelSEED: NADPH + O2 + Abietal = H2O + NADP + Abietate

Names: RXN-8510.c
EC numbers: 1.14.13.-
Source identifiers: ModelSEED rxn24969
MetaNetX MNXR177254
